MNXR142848: 5-Hydroxy-L-tryptophan exchange

Reaction: 5-hydroxytryptophan [side 1] = 5-hydroxytryptophan [side 2]
Mass and charge balanced. Transport between compartments.
Compounds:
- 5-hydroxytryptophan (MNXM730545; chebi:28171), C11H12N2O3, charge 0, SMILES NC(CC1=CNC2=C1C=C(O)C=C2)C(=O)O

The same reaction in each source database:
- BiGG EX_5htrp_e (5-Hydroxy-L-tryptophan exchange): 5-Hydroxy-L-tryptophan [model boundary] = 5-Hydroxy-L-tryptophan [extracellular]
